MNXR185399: reaction in the MetaNetX namespace

Reaction: a [ThiI sulfur-carrier protein]-L-cysteine (MNXM12970) + 2 Oxidized-ferredoxins (MNXM588581) + AMP (MNXM728294) + Thiocarboxyadenylated-ThiS-Proteins (MNXM730271) = C15812 (MNXM163766) + 2 Reduced-ferredoxins (MNXM681091) + a carboxy-adenylated-[ThiS sulfur-carrier protein] (MNXM8251)
Not balanced or not checked.

The same reaction in each source database:
- ModelSEED rxn43837: C15812 + Adenylated-ThiS-Proteins + 2 Reduced-ferredoxins = AMP + 2 Oxidized-ferredoxins + Sulfur-Carrier-Proteins-ThiI + Thiocarboxyadenylated-ThiS-Proteins
